Reaction: S-Adenosyl-L-methionine + (2S,3R)-3-Isopropylmalate <-> Unknown + S-Adenosyl-L-homocysteine (SABIO-RK)
MetaNetX Reaction: MNXR172901

Saccharomyces cerevisiae: trans-aconitate 3-methyltransferase (EC 2.1.1.145).
  S-Adenosyl-L-methionine + (2S,3R)-3-Isopropylmalate => S-Adenosyl-L-homocysteine + Unknown; rate law Michaelis-Menten; recombinant; pH 7, 30 °C; Vmax 1.297e-06 mol s^-1 g^-1, concentration((2S,3R)-3-Isopropylmalate) 0 to 0.001 M, Km((2S,3R)-3-Isopropylmalate) 0.000341 M, concentration(S-Adenosyl-L-methionine) 1e-05 M, concentration(unknown compound) 0.0008 mg/ml, Vmax/Km((2S,3R)-3-Isopropylmalate) 0.0038 l g^-1 s^-1
Also curated for: Saccharomyces cerevisiae EC 2.1.1.145 trans-aconitate 3-methyltransferase (PMID 15147181).